MNXR102617: L 1 Pyrroline 3 hydroxy 5 carboxylate spontaneous conversion to L 4 Hydroxyglutamate semialdehyde mitochondrial

Reaction: (3R,5S)-1-pyrroline-3-hydroxy-5-carboxylate + H(+) + H2O = L-4-hydroxyglutamate semialdehyde
Mass and charge balanced.
Compounds:
- (3R,5S)-1-pyrroline-3-hydroxy-5-carboxylate (MNXM1372469; chebi:62612), C5H6NO3, charge -1, SMILES O=C([O-])[C@@H]1C[C@@H](O)C=N1
- H(+) (MNXM1; mnx:PROTON), H, charge 1, SMILES [H+]
- H2O (WATER; mnx:WATER), H2O, charge 0, SMILES [H]O[H]
- L-4-hydroxyglutamate semialdehyde (MNXM2687; chebi:62637), C5H9NO4, charge 0, SMILES [NH3+][C@@H](C[C@@H](O)C=O)C(=O)[O-]

The same reaction in each source database:
- BiGG PHCHGS: L 4 Hydroxyglutamate semialdehyde C5H9NO4 = H+ + H2O H2O + L 1 Pyrroline 3 hydroxy 5 carboxylate C5H6NO3
- BiGG PHCHGSm (L 1 Pyrroline 3 hydroxy 5 carboxylate spontaneous conversion to L 4 Hydroxyglutamate semialdehyde mitochondrial): L 4 Hydroxyglutamate semialdehyde C5H9NO4 = L 1 Pyrroline 3 hydroxy 5 carboxylate C5H6NO3 + H2O H2O + H+
- KEGG R04443: L-1-Pyrroline-3-hydroxy-5-carboxylate + H2O <=> L-4-Hydroxyglutamate semialdehyde
- MetaCyc RXN-14471: (3R,5S)-3-hydroxy-1-pyrroline-5-carboxylate + H2O + H+ <=> L-4-hydroxyglutamate semialdehyde
- ModelSEED rxn03070 (R04443; L-1-Pyrroline-3-hydroxy-5-carboxylate spontaneous conversion to L-4-Hydroxyglutamate semialdehyde; L-1-Pyrroline-3-hydroxy-5-carboxylatespontaneousconversiontoL-4-Hydroxyglutamatesemialdehyde): H2O + H+ + 3-Hydroxy-L-1-pyrroline-5-carboxylate = L-4-Hydroxyglutamatesemialdehyde
- ModelSEED rxn30419 (L-1-Pyrroline-3-hydroxy-5-carboxylate spontaneous conversion to L-4-Hydroxyglutamate semialdehyde, mitochondrial; L-1-Pyrroline-3-hydroxy-5-carboxylate spontaneous conversion to L-4-Hydroxyglutamate semialdehyde; L-1-Pyrroline-3-hydroxy-5-carboxylatespontaneousconversiontoL-4-Hydroxyglutamatesemialdehyde; PHCHGSm): H2O + H+ + 3-Hydroxy-L-1-pyrroline-5-carboxylate = L-4-Hydroxyglutamatesemialdehyde
- ModelSEED rxn32541 (L-1-Pyrroline-3-hydroxy-5-carboxylate spontaneous conversion to L-4-Hydroxyglutamate semialdehyde; L-1-Pyrroline-3-hydroxy-5-carboxylatespontaneousconversiontoL-4-Hydroxyglutamatesemialdehyde; rxn808_p): H2O + H+ + 3-Hydroxy-L-1-pyrroline-5-carboxylate = L-4-Hydroxyglutamatesemialdehyde
